Thiamine metabolism in Kluyveromyces lactis NRRL Y-1140
Subsystem of OptFlux repository model iOD907, a genome-scale metabolic model of Kluyveromyces lactis NRRL Y-1140. It holds 7 reactions and 6 genes.

1. R03471 C3 (ATP+4-Amino-5-hydroxymethyl-2-methylpyrimidine=>ADP+4-Amino-2-methyl-5-phosphomethylpyrimidine), EC 2.7.1.49
   C00002 ATP + C01279 4-Amino-5-hydroxymethyl-2-methylpyrimidine -> C04556 4-Amino-2-methyl-5-phosphomethylpyrimidine + C00008 ADP  (cytoplasmic)
   Genes: THI22_KLULA_KLLA0B13926g

2. R04509 C3 (ATP+4-Amino-2-methyl-5-phosphomethylpyrimidine=>ADP+2-Methyl-4-amino-5-hydroxymethylpyrimidinediphosphate), EC 2.7.4.7
   C04556 4-Amino-2-methyl-5-phosphomethylpyrimidine + C00002 ATP -> C04752_2-Methyl-4-amino-5-hydroxymethylpyrimidine diphosphate_C6H11N3O7P2 + C00008 ADP  (cytoplasmic)
   Genes: THI22_KLULA_KLLA0B13926g

3. R03223 C3 (H++2-Methyl-4-amino-5-hydroxymethylpyrimidinediphosphate+4-Methyl-5-(2-phosphoethyl)-thiazole=>Diphosphate+Thiaminmonophosphate), EC 2.5.1.3
   C04327 4-Methyl-5-(2-phosphoethyl)-thiazole + C04752_2-Methyl-4-amino-5-hydroxymethylpyrimidine diphosphate_C6H11N3O7P2 + C00080 H+ -> C00013 Diphosphate + C01081_Thiamin monophosphate_C12H18N4O4PS  (cytoplasmic)
   Genes: THI6_KLULA_KLLA0B02134g

4. R00619 C3 (ATP+Thiamine=>AMP+Thiamindiphosphate), EC 2.7.6.2
   C00002 ATP + C00378 Thiamine -> C00068_Thiamin diphosphate_C12H19N4O7P2S + C00020 AMP  (cytoplasmic)
   Genes: THI80_KLULA_KLLA0E03257g or YJ9J_KLULA_KLLA0B03784g

5. R00616 C3 (ATP+Thiamindiphosphate=>ADP+Thiamintriphosphate), EC 2.7.4.15, 2.7.6.2
   C00002 ATP + C00068_Thiamin diphosphate_C12H19N4O7P2S -> C00008 ADP + C03028_Thiamin triphosphate_C12H20N4O10P3S  (cytoplasmic)
   Genes: THI80_KLULA_KLLA0E03257g or YJ9J_KLULA_KLLA0B03784g

6. R04448 C3 (ATP+5-(2-Hydroxyethyl)-4-methylthiazole=>ADP+4-Methyl-5-(2-phosphoethyl)-thiazole), EC 2.7.1.50
   C04294 5-(2-Hydroxyethyl)-4-methylthiazole + C00002 ATP -> C04327 4-Methyl-5-(2-phosphoethyl)-thiazole + C00008 ADP  (cytoplasmic)
   Genes: THI6_KLULA_KLLA0B02134g

7. R07460 C3 ([Enzyme]-cysteine+L-Cysteine<=>[Enzyme]-S-sulfanylcysteine+L-Alanine), EC 2.8.1.7
   C15811 [Enzyme]-cysteine + C00097 L-Cysteine <-> C15812 [Enzyme]-S-sulfanylcysteine + C00041 L-Alanine  (cytoplasmic)
   Genes: NFS1A_kLULA_KLLA0D04928g or NFS1B_KLULA_KLLA0F23441g

Genes: THI6_KLULA_KLLA0B02134g, THI22_KLULA_KLLA0B13926g, THI80_KLULA_KLLA0E03257g, YJ9J_KLULA_KLLA0B03784g, NFS1A_kLULA_KLLA0D04928g, NFS1B_KLULA_KLLA0F23441g